3,6-dihydroxy-2,5-diindol-3'-yl-1,4-benzoquinone (cpd34043) in ModelSEED biochemistry

formula C22H14N2O4, charge 0, mass 370.364; SMILES Oc1c(O)c(=C2C=Nc3ccccc32)c(O)c(O)c1=C1C=Nc2ccccc21; InChIKey IYWCZUXCNUYZEF-UHFFFAOYSA-N

Synonyms: DDAQ D; didemethylasterriquinone D

MetaCyc CPD-16844

Formed in:
- 2 ATP + 2 Indolepyruvate => 2 PPi + 2 AMP + 3,6-dihydroxy-2,5-diindol-3'-yl-1,4-benzoquinone (rxn40684)
- 2 NAD + hydrodidemethylasterriquinone D => 2 NADH + 2 H+ + 3,6-dihydroxy-2,5-diindol-3'-yl-1,4-benzoquinone (rxn42608)
Consumed in:
- DMAPP + 3,6-dihydroxy-2,5-diindol-3'-yl-1,4-benzoquinone => PPi + asterriquinone C1 (rxn47014)